Organism: Saccharomyces cerevisiae S288C
EC: 2.6.1.13

Reactions catalysed
Ornithine + Oxoglutaric acid <=> L-Glutamic acid + L-Glutamic γ-semialdehyde

Enzyme or complex: Ornithine aminotransferase, mitochondrial (CAR2, UniProt P07991)